Cyclic 2,3-diphosphoglycerate biosynthesis in Pyrococcus horikoshii (strain ATCC 700860 / DSM 12428 / JCM 9974 / NBRC 100139 / OT-3)

Class: Thermoadapter biosynthesis

Sub-pathway: cyclic 2,3-diphosphoglycerate from 2-phospho-D-glycerate
Step 1 of 2: 2-phosphoglycerate kinase, gene pgk2 (PH0149), UniProt O57882, EC 2.7.2.16
  (2R)-2-phosphoglycerate + ATP = (2R)-2,3-bisphosphoglycerate + ADP + H(+) [RHEA:42408]
  Cofactors: a divalent metal cation
  Function: Catalyzes the phosphorylation of 2-phosphoglycerate to 2,3-diphosphoglycerate. Involved in the biosynthesis of cyclic 2,3-bisphosphoglycerate, a thermoprotectant.
  Evidence for the pathway: by sequence model
